(R)-pantothenate biosynthesis in Buchnera aphidicola subsp. Acyrthosiphon pisum (strain Tuc7)

Class: Cofactor biosynthesis

Sub-pathway: (R)-pantoate from 3-methyl-2-oxobutanoate
Step 1 of 2: 3-methyl-2-oxobutanoate hydroxymethyltransferase, gene panB (BUAPTUC7_196), UniProt B8D7A1, EC 2.1.2.11
  (6R)-5,10-methylene-5,6,7,8-tetrahydrofolate + 3-methyl-2-oxobutanoate + H2O = 2-dehydropantoate + (6S)-5,6,7,8-tetrahydrofolate [RHEA:11824]
  Cofactors: Mg(2+)
  Location: Cytoplasm
  Function: Catalyzes the reversible reaction in which hydroxymethyl group from 5,10-methylenetetrahydrofolate is transferred onto alpha-ketoisovalerate to form ketopantoate.
  Evidence for the pathway: by sequence model

Sub-pathway: (R)-pantothenate from (R)-pantoate and beta-alanine
Step 1 of 1: Pantothenate synthetase, gene panC (BUAPTUC7_195), UniProt B8D7A0, EC 6.3.2.1
  (R)-pantoate + beta-alanine + ATP = (R)-pantothenate + AMP + diphosphate + H(+) [RHEA:10912]
  Location: Cytoplasm
  Evidence for the pathway: by sequence model
